# FdsR regulon

Organism: Cupriavidus taiwanensis
Source: RegPrecise 3
Regulator type: Transcription factor
Regulation mode: repressor (activator)
Size: 6 genes in 2 operons
Method: comparative genomics reconstruction; positions are relative to the first gene's start codon

Regulated operons:
Operon fdsR
  Sites: ATATGCTATTTTTTTCCTAT at -104 (score 5.7); ATAAGCTATTTTCTACATAT at -18 (score 5.6)
  fdsR (RALTA_A0596): Formate dehydrogenase transcriptional regulator FdsR, ModE family
Operon fdsG-fdsB-fdsA-fdsC-fdsD
  Sites: ATATGTAGAAAATAGCTTAT at -163 (score 5.6); ATAGGAAAAAAATAGCATAT at -77 (score 5.7)
  fdsG (RALTA_A0597): NAD-dependent formate dehydrogenase (EC 1.2.1.2), gamma subunit
  fdsB (RALTA_A0598): NAD-dependent formate dehydrogenase (EC 1.2.1.2), beta subunit
  fdsA (RALTA_A0599): NAD-dependent formate dehydrogenase (EC 1.2.1.2), alpha subunit
  fdsC (RALTA_A0600): NAD-dependent formate dehydrogenase (EC 1.2.1.2), accessory protein
  fdsD (RALTA_A0601): NAD-dependent formate dehydrogenase (EC 1.2.1.2), delta subunit

Biological process: Formate oxydation
Effector: Formate
Regulator family: ModE
Regulator locus tag: RALTA_A0596
Regulog: FdsR - Ralstonia
